Organisms with evidence: Burkholderia cepacia
Source: MetaCyc

Reactions in order:
1. 2-chlorobenzoate + oxygen + NADH + H+ => catechol + chloride + CO2 + NAD+ (EC 1.14.12.13)
   enzyme: 2-chlorobenzoate 1,2-dioxygenase [Burkholderia cepacia], encoded by cbdB (Q51602) + cbdA (Q51601) + cbdC (Q51603)

Genes (3): cbdB, cbdA, cbdC

Pathway name: 2-chlorobenzoate degradation

Identifier: PWY-6221
Pathway class: Chlorobenzoate Degradation
Expected taxonomic range: Bacteria
